Curated chemical-gene interactions, Comparative Toxicogenomics Database
Organism: Danio rerio

Interactions in context:
- Dexamethasone inhibits the reaction [RX3 gene mutant form results in increased abundance of the compound] (PMID 27941970)
- RX3 gene mutant form results in increased abundance of the compound (PMID 27941970)

Compound: glyoxylic acid (MeSH C031150)
